Organism: Homo sapiens

Regulation collected from pathway and interaction resources:
1. ATR (Serine/threonine-protein kinase ATR) acts on [this gene product] [SPIKE; PMID 18077418]
2. MYC (Myc proto-oncogene protein) activates [this gene product] [SPIKE; PMID 17093053]
3. SIAH2 (E3 ubiquitin-protein ligase SIAH2) inhibits [this gene product] [SIGNOR; PMID 18323779]
4. MYC (Myc proto-oncogene protein) induces transcription of [this gene product] [DoRothEA-A, HTRI, HTRIdb, RegNetwork, TRED, DoRothEA confidence A; PMID 12695333]
5. Binding partners, no direction known: MYCBP [HINT, HPRD, Lit-BM-17; PMID 11483602, 12223483, 12414807]; PPP1CA [HPRD, LMPID; PMID 10995432]; PRKAR1A [HINT, HPRD, Lit-BM-17, SPIKE; PMID 10764601, 12634056, 9065479]; PRKAR1B [HPRD, Lit-BM-17; PMID 12634056]; PRKAR2A [BioGRID, HINT, HPRD, IntAct, Lit-BM-17, SPIKE; PMID 10413680, 10764601, 16642035, 24083380, 26496610, 33961781, 9065479, 12634056]

Intercellular roles and location: intracellular, transmembrane

Target: AKAP1
Identifier: Q92667
Protein name: A-kinase anchor protein 1, mitochondrial